Anapc2: innate immunity interactions
Curated in InnateDB. Organism: Mus musculus.

Complex of 291 interactors (physical association; G3bp1 rna, Mug1 rna, Sepsecs rna, Kif24 rna, Rtn3 rna, Tmem210 rna, Bpifb5 rna, Bcas1 rna, Mamld1 rna, 4933411K16Rik rna, Mfge8 rna, Tead3 rna, Cope rna, P4htm rna, Dnttip1 rna, Rab11fip2 rna, Dnajc10 rna, Src rna, Fbxo28 rna, Fstl4 rna, Mrpl15 rna, Zc3h10 rna, Mob3b rna, Mt4 rna, Bdkrb1 rna, Hmox1 rna, 6030452D12Rik rna, Ubr3 rna, Ikbke rna, Ctnna1 rna, Dcaf7 rna, Kndc1 rna, Camk1g rna, Dcaf5 rna, Hira rna, Ranbp2 rna, Kpnb1 rna, Mink1 rna, BC025446 rna, 1700019G17Rik rna, Ddx17 rna, Taar9 rna, Pgf rna, Mapk8ip2 rna, Rps2 rna, Slc25a4 rna, Chid1 rna, Slc25a1 rna, Pycrl rna, Tmprss3 rna, Gm6460 rna, Draxin rna, Tnxb rna, Fus rna, Rangap1 rna, Stk17b rna, Gtpbp6 rna, Fgfr4 rna, Miox rna, 2310061C15Rik rna, Tnrc6c rna, Nlrc5 rna, Epn1 rna, Dlst rna, Neu1 rna, Asb13 rna, Rere rna, Luc7l2 rna, Srsf1 rna, Ccnc rna, Ebf4 rna, Chd4 rna, Mknk2 rna, Hadh rna, Scarf2 rna, 2310036O22Rik rna, Acsf2 rna, Cxcr4 rna, Ddi2 rna, Mtch2 rna, Zfp692 rna, Ifngr2 rna, March6 rna, Rundc3a rna, Snhg3 rna, Kpna2 rna, Sox15 rna, BC005537 rna, Hdac10 rna, Pcsk7 rna, Npm3 rna, Pfkl rna, Gabarap rna, Serpina10 rna, Ddx51 rna, Sdk2 rna, Csnk1g2 rna, Pi4ka rna, Rnf115 rna, Sumo3 rna, Gnpat rna, Masp2 rna, Tbrg4 rna, Vamp2 rna, Sdf2l1 rna, Alg9 rna, Cth rna, Parvg rna, Tssk5 rna, Sh3rf1 rna, Zranb2 rna, Sec24c rna, Recql5 rna, Psmd6 rna, Parl rna, Rsl24d1 rna, Rnf5 rna, Mdn1 rna, Rab4b rna, Rexo1 rna, Thumpd3 rna, Atp13a2 rna, Pou2af1 rna, Timm23 rna, Chd3 rna, Tmbim6 rna, Ifrd2 rna, Srsf5 rna, Gnas rna, Smg5 rna, Hnrnpab rna, Mal rna, Pex19 rna, Srpr rna, Rnf4 rna, Olfr1163 rna, Traf2 rna, Bap1 rna, Aspa rna, Shisa5 rna, Acaca rna, Ddx50 rna, Olfr684 rna, Rbx1 rna, Coq6 rna, Dtnb rna, Eif4g1 rna, Morc2a rna, Opn5 rna, Anapc2 rna, Lrrc33 rna, Rabggtb rna, Pdia6 rna, Tcf3 rna, Glt8d1 rna, Wdr61 rna, Inhbb rna, Adnp2 rna, Ilf3 rna, Ubp1 rna, Ranbp3 rna, R3hdm1 rna, Mcm7 rna, Xrn2 rna, Hiat1 rna, Mcm4 rna, Pa2g4 rna, P2rx4 rna, Dand5 rna, Slc29a1 rna, Elovl1 rna, Ccna2 rna, Rbm38 rna, Dtymk rna, Appbp2 rna, ORF61 rna, Mef2d rna, Mkrn1 rna, Tkt rna, Ddx49 rna, Dgkz rna, Amy1 rna, Nat10 rna, Ankzf1 rna, Cabin1 rna, Ptp4a2 rna, Lactb2 rna, Pml rna, Imp3 rna, Polr2d rna, Bst2 rna, Emd rna, 2010204K13Rik rna, D4Wsu53e rna, Lrrc71 rna, Rcl1 rna, Arhgap23 rna, Ahcy rna, Bhlhe40 rna, Cyb5r1 rna, Bag3 rna, Ivns1abp rna, Lphn1 rna, Ak2 rna, Spcs3 rna, Tug1 rna, Nedd8 rna, B4galt1 rna, Pitpnm2 rna, 2410001C21Rik rna, Actc1 rna, Rasal1 rna, Rnf123 rna, TDPOZ1 rna, 1300001I01Rik rna, Xrcc6bp1 rna, Rer1 rna, Cyb5b rna, Pcnp rna, Stmn1 rna, Nup62 rna, Gna11 rna, Ncapd2 rna, Dpp7 rna, Vipas39 rna, Arfgap1 rna, Cd72 rna, Mll2 rna, Klhdc2 rna, Mll3 rna, Rmnd1 rna, 2810008D09Rik rna, Wdr77 rna, Slc35c2 rna, Tlk2 rna, Pdcd6 rna, Irf3 rna, Rgl2 rna, Rrnad1 rna, Clk1 rna, BC005624 rna, Zcchc17 rna, Fermt3 rna, Dync1li1 rna, Ing4 rna, Ace rna, Mettl22 rna, Tef rna, Dnaja3 rna, Pafah1b3 rna, Pdcd11 rna, Atp2a1 rna, Sall1 rna, Ctsa rna, Atg4d rna, Rbm6 rna, Slc25a12 rna, Psmb7 rna, Dctn2 rna, Ino80 rna, Chtop rna, Fbxl3 rna, Bmi1 rna, Csnk1d rna, Arl1 rna, Clcn4-2 rna, Tuba3a rna, Oxct1 rna, Trim25 rna, Tbc1d23 rna, Pnp rna, Mbtd1 rna, Trim11 rna, Akt3 rna, Kif1c rna, Prpsap1 rna, Smap2 rna, Larp1 rna, Olfr456 rna, Supt4h1 rna, Spata2 rna, Uhrf1bp1l rna, Sae1 rna). rna immunoprecipitation, B cell, spleen, PMID 23553835